IGHV1-2: pathway-derived functional interactions
Reactome functional interaction network. Organism: Homo sapiens.

- IGHV1-2 acts on [catalysis, same complex, shared input] VAV2, VAV3.
- IGHV1-2 acts on [catalysis] C2, C4A, C4B, GAB2, GRAP2, ITK, LAT, LAT2, LCP2, PRKCQ, RAC1, SHC1, TEC.
- IGHV1-2 acts on and is acted on by [activation, catalysis, same complex, shared input] C1QA, C1QB, C1QC.
- IGHV1-2 acts on and is acted on by [catalysis, same complex, shared input] BLNK, BTK, CD247, CD3G, CD79A, CD79B, FCGR1A, FCGR2A, FCGR3A, GRB2, IGHD, IGHG1, IGHG2, IGHG3, IGHG4, IGHM, IGHV, IGHV1-46, IGHV1-69, IGHV2-5, IGHV2-70, IGHV3-11, IGHV3-13, IGHV3-23, IGHV3-30, IGHV3-33, IGHV3-48, IGHV3-53, IGHV3-7, IGHV3-9, IGHV4-34, IGHV4-39, IGHV4-59, IGHV7-81, IGKC, IGKV1-12, IGKV1-16, IGKV1-17, IGKV1-33, IGKV1-39, IGKV1-5, IGKV1D-12, IGKV1D-16, IGKV2-29, IGKV2-30, IGKV2D-28, IGKV2D-30, IGKV2D-40, IGKV3-11, IGKV3-15, IGKV3-20, IGKV3D-20, IGKV4-1, IGKV5-2, IGLC1, IGLC2, IGLC3, IGLC6, IGLC7, IGLV, IGLV1-40, IGLV1-44, IGLV1-47, IGLV1-51, IGLV2-11, IGLV2-14, IGLV2-23, IGLV2-8, IGLV3-1, IGLV3-19, IGLV3-21, IGLV3-25, IGLV3-27, IGLV6-57, IGLV7-43, NCK1, PLCG1, PLCG2, SH3KBP1, SOS1, V1-11, V1-13, V1-16, V1-20, V1-3, V1-5, V1-7, V1-9, V2-11, V2-15, V2-17, V2-19, V2-8, V3-2, V3-3, V3-4, V4-1, V4-2, V4-6, V5-1, V5-4, V5-6, VAV1.
- IGHV1-2 inhibits (-) and is acted on by [catalysis, inhibition, same complex] LYN.
- IGHV1-2 inhibits (-) and is acted on by [catalysis, inhibition] BLK, FYN.
- IGHV1-2 is acted on by [activation] CRP.
- IGHV1-2 is acted on by [catalysis, inhibition, same complex, shared input] SYK.
- IGHV1-2 is acted on by [catalysis] FGR, HCK, SRC, YES1.
- IGHV1-2 is functionally linked, without direction, to [same complex, same reaction, shared input] CD22, PTPN6.
- IGHV1-2 is functionally linked, without direction, to [same complex, shared input] CRK, DOCK1, ELMO1, ELMO2, FCAMR, FCER1A, FCER1G, FCGR2B, IGLL1, MS4A2, PIK3CA, PIK3CB, PIK3R1, PIK3R2, SERPING1, VPREB1, VPREB3.
- IGHV1-2 is functionally linked, without direction, to [same complex] AMBP, C1R, C1S, IGHA1, IGHA2, IGHE, JCHAIN.
- IGHV1-2 is functionally linked, without direction, to [shared input] ACTR2, ACTR3, ARPC1A, ARPC1B, ARPC2, ARPC3, ARPC4, ARPC5, MYH2, MYO1C.